Organism: Homo sapiens
Source: PhosphoSitePlus regulatory sites

Modified sites with a known effect (3):
- K43 sumoylation: TPNGTEVkTEPMSSS | process: transcription, inhibited | PMID 24954506
- K147 sumoylation: GALWAGIkTEGGLSQ | process: transcription, inhibited | PMID 24954506
- S299 phosphorylation: SDRLRRGsDGKSRGR | function: sumoylation | process: cell motility, induced; transcription, induced | note: reduces sumoylation | PMID 24954506

Protein: EYA1 (EYA transcriptional coactivator and phosphatase 1)
Protein type: Apoptosis; Cell development/differentiation; DNA repair, damage; EC 3.1.3.16; EC 3.1.3.48; Motility/polarity/chemotaxis; PHOSPHATASE; Protein phosphatase, tyrosine (non-receptor)
UniProt: Q99502
